Regulon: HspR regulon
Organism: Corynebacterium efficiens YS-314
Source: RegPrecise 3
Regulator type: Transcription factor
Regulation mode: repressor
Size: 5 genes in 2 operons
Method: comparative genomics reconstruction; positions are relative to the first gene's start codon
Biological process: Heat shock response
Effector: Heat shock
Regulator family: MerR
Regulator locus tag: CE2626
Regulog: HspR - Corynebacteriaceae

Regulated operons:
Operon dnaK-grpE-dnaJ-hspR
  Site: TTGAGTGTGATCCACTCAA at -102 (score 5.3)
  dnaK (CE2629): Chaperone protein DnaK
  grpE (CE2628): Heat shock protein GrpE
  dnaJ (CE2627): Chaperone protein DnaJ
  hspR (CE2626): Heat shock response transcriptional regulator HspR, MerR family
Operon clpB
  Site: TTGAGTGGAATAGACTCAA at -151 (score 6.7)
  clpB (CE2613): ATP-dependent chaperone ClpB
